icosapentaenoate biosynthesis I (lower eukaryotes)

Source: MetaCyc pathway diagram

Processes:
1. 2 a ferrocytochrome b5 + 2 H+ + a [glycerolipid]-α-linolenate + O2 => a [glycerolipid]-stearidonate + 2 H2O + 2 a ferricytochrome b5
   catalysed by: acyl-lipid 6-desaturase; acyl-lipid 6-desaturase/acetylenase
2. a [glycerolipid]-stearidonate + coenzyme A => a glycerolipid + stearidonoyl-CoA
3. stearidonoyl-CoA + H+ + malonyl-CoA => (8Z,11Z,14Z,17Z)-3-oxoicosatetraenoyl-CoA + coenzyme A + CO2
   catalysed by: polyunsaturated long-chain fatty acid elongase 5 [membrane]; C18-Δ6-polyunsaturated fatty acyl-CoA elongase; C18 Δ6-polyunsaturated fatty acyl-CoA elongase [endoplasmic reticulum]
4. NAD(P)H + H+ + (8Z,11Z,14Z,17Z)-3-oxoicosatetraenoyl-CoA => (3R,8Z,11Z,14Z,17Z)-3-hydroxyicosatetraenoyl-CoA + NAD(P)+
5. (3R,8Z,11Z,14Z,17Z)-3-hydroxyicosatetraenoyl-CoA => H2O + (2E,8Z,11Z,14Z,17Z)-icosapentaenoyl-CoA
6. (2E,8Z,11Z,14Z,17Z)-icosapentaenoyl-CoA + A(H2) => A + (8Z,11Z,14Z,17Z)-icosatetraenoyl-CoA
7. a glycerolipid + (8Z,11Z,14Z,17Z)-icosatetraenoyl-CoA => a [glycerolipid]-(8Z,11Z,14Z,17Z)-icosatetraenoate + coenzyme A
8. O2 + 2 H+ + a [glycerolipid]-(8Z,11Z,14Z,17Z)-icosatetraenoate + 2 a ferrocytochrome b5 => 2 a ferricytochrome b5 + a [glycerolipid]-(5Z,8Z,11Z,14Z,17Z)-icosapentaenoate + 2 H2O
   catalysed by: acyl-lipid 5-desaturase

Identifier: PWY-6958
